reductive TCA cycle I

Source: MetaCyc pathway diagram

Identifier: P23-PWY

Processes:
1. (S)-malate <=> H2O + fumarate
   catalysed by: fumarate hydratase; fumarase; fumarase (inhibited by meso-tartrate [mitochondrial matrix], ATP [mitochondrial matrix], NAD+ [mitochondrial matrix]); FumC; FumB (inhibited by superoxide); FumC (inhibited by citrate, tungstate); FumA (needs or is activated by a [4Fe-4S] iron-sulfur cluster) (inhibited by Ag+, Hg2+, 2-hydroxy-3-nitropropionate, superoxide, Zn2+, Cd2+); FumD; FumE
2. fumarate + MQH2 <=> MQ + succinate
   catalysed by: FRD (FrdA, FrdB, FrdC, FrdD) (needs or is activated by a [2Fe-2S] iron-sulfur cluster [plasma membrane], a [4Fe-4S] iron-sulfur cluster [plasma membrane], FAD [plasma membrane], a [3Fe-4S] iron-sulfur cluster [plasma membrane]) (inhibited by a ubiquinol analogue [plasma membrane], a 2-alkyl-dinitrophenol derivative [plasma membrane], pentachlorophenol [plasma membrane], oxaloacetate [plasma membrane], 2-n-heptyl-4-hydroxyquinoline-N-oxide [plasma membrane], malonate [plasma membrane]); fumarate reductase; fumarate reductase (FrdB, FrdA, FrdC)
3. succinate + ATP + coenzyme A <=> phosphate + succinyl-CoA + ADP
   catalysed by: succinyl-CoA synthetase [mitochondrion]; succinyl-CoA synthetase (succinyl-CoA synthetase α subunit, succinyl-CoA synthetase β subunit); succinyl-CoA synthetase (SucD, SucC) (needs or is activated by Mg2+, ADP); succinyl-CoA synthetase; succinyl-CoA synthetase (SucC, SucD); Succinyl-CoA ligase [ADP-forming] (SucC, SucD); succinate-CoA ligase; (ADP-forming) succinyl-CoA ligase (succinyl-CoA ligase alpha subunit, (ADP-forming) succinyl-CoA ligase beta subunit); succinyl-CoA synthetase (succinyl-CoA synthetase β subunit, succinyl-CoA synthetase α-2 subunit)
4. CO2 + 2 a reduced ferredoxin [iron-sulfur] cluster + H+ + succinyl-CoA <=> coenzyme A + 2 an oxidized ferredoxin [iron-sulfur] cluster + 2-oxoglutarate
   catalysed by: 2-oxoglutarate synthase (β subunit, α subunit) (needs or is activated by thiamine diphosphate, a [4Fe-4S] iron-sulfur cluster) (inhibited by coenzyme A); 2-oxoglutarate synthase (OorB, OorD, OorC, OorA); OFOR (2-oxoacid:ferredoxin oxidoreductase α subunit, 2-oxoacid:ferredoxin oxidoreductase β subunit); 2-oxoglutarate:ferredoxin oxidoreductase (KorA, KorB); 2-oxoglutarate synthase (KorA, KorD, KorB, KorG); OGOR (KorB, KorA)
5. 2-oxoglutarate + NADPH + CO2 <=> NADP+ + D-threo-isocitrate
   catalysed by: IDP; Idh (needs or is activated by NADPH) (inhibited by oxaloacetate); Icd; mitochondrial NADP(+)-dependent isocitrate dehydrogenase; Rv3339c; NADP+-dependent isocitrate dehydrogenase; Icd (needs or is activated by Mn2+) (inhibited by glyoxylate, 3-oxalomalate, phosphoenolpyruvate, phenylglyoxal, oxaloacetate); NADP-dependent isocitrate dehydrogenase (inhibited by 2-oxoglutarate)
6. D-threo-isocitrate <=> H2O + cis-aconitate
   catalysed by: mitochondrial aconitate hydratase [mitochondrial matrix]; aconitase; IRP1; YLR304C; AcnB; AcnA; Acn
7. cis-aconitate + H2O <=> citrate
   catalysed by: AcnB; Acn; AcnA; aconitase; YLR304C; mitochondrial aconitate hydratase [mitochondrial matrix]; IRP1
8. ATP + coenzyme A + citrate => oxaloacetate + acetyl-CoA + phosphate + ADP
   catalysed by: ATP-citrate lyase; ATP-citrate synthase; ATP-citrate lyase (AclA, AclB) (needs or is activated by Mg2+, Mn2+) (inhibited by ADP, oxaloacetate)
9. acetyl-CoA + CO2 + H+ + 2 a reduced ferredoxin [iron-sulfur] cluster <=> pyruvate + coenzyme A + 2 an oxidized ferredoxin [iron-sulfur] cluster
   catalysed by: OFOR (2-oxoacid:ferredoxin oxidoreductase α subunit, 2-oxoacid:ferredoxin oxidoreductase β subunit); pyruvate:ferredoxin oxidoreductase; pyruvate:ferredoxin oxidoreductase (α subunit, β subunit) (needs or is activated by thiamine diphosphate, a [4Fe-4S] iron-sulfur cluster) (inhibited by coenzyme A); pyruvate-ferredoxin oxidoreductase; Cre11.g473950.t1.1; pyruvate synthase (PorD, PorC, PorB, PorA); PfoA (needs or is activated by thiamine diphosphate, a [4Fe-4S] iron-sulfur cluster) (inhibited by acetyl-CoA); pyruvate synthase (PorB, PorC, PorA, PorD); pyruvate decarboxylase / pyruvate ferredoxin oxidoreductase (PorA, PorD, PorG, PorB); PfoA (needs or is activated by thiamine diphosphate) (inhibited by coenzyme A); pyruvate synthase; pyruvate:ferredoxin oxidoreductase (PorA, PorD, PorC, PorB) (needs or is activated by a [4Fe-4S] iron-sulfur cluster, thiamine diphosphate, a [2Fe-2S] iron-sulfur cluster) (inhibited by nitrite); pyruvate:ferredoxin oxidoreductase (PorD, PorG, PorB, PorA, PorE)
10. ATP + H2O + pyruvate => 2 H+ + phosphoenolpyruvate + phosphate + AMP
   catalysed by: pyruvate, water dikinase; PpsA (needs or is activated by Mg2+) (inhibited by p-hydroxymercuribenzoate, AMP, 2-oxoglutarate, fluoride, oxalate, phosphoenolpyruvate, ADP, oxaloacetate)
11. phosphoenolpyruvate + hydrogencarbonate => phosphate + oxaloacetate
   catalysed by: phosphoenolpyruvate carboxylase (needs or is activated by phosphate); PpcA (needs or is activated by Mg2+) (inhibited by asp, sodium chloride, ADP, ATP, GTP, potassium chloride); phosphoenolpyruvate carboxylase; Ppc (needs or is activated by CMP, CDP, β-D-fructose 1,6-bisphosphate, GTP, Mg2+, dioxane, an alcohol, acetyl-CoA) (inhibited by asp, (S)-malate, phospholactate, (RS)-phosphomalate); Pep1 (needs or is activated by gly [cytoplasm], Mg2+ [cytoplasm], β-D-glucose 6-phosphate [cytoplasm]) (inhibited by (S)-malate [cytoplasm], asp [cytoplasm]); PpcA
12. NADH + oxaloacetate + H+ <=> NAD+ + (S)-malate
   catalysed by: malate dehydrogenase; malate dehydrogenase (NAD) [chloroplast]; Mdh; mitochondrial malate dehydrogenase [mitochondrial matrix]; malate dehydrogenase (NAD); cytosolic malate dehydrogenase; malate dehydrogenase [mitochondrion]
